Reaction: 3-Deoxy-L-manno-octulosonate <-> Pyruvate + L-Arabinose (SABIO-RK)

Escherichia coli: 3-deoxy-D-manno-octulosonate aldolase (EC 4.1.2.23), nanA (P0A6L4). Source: Directed evolution of D-sialic acid aldolase to L-3-deoxy-manno-2-octulosonic acid (L-KDO) aldolase (PMID 15967977).
  - 3-Deoxy-L-manno-octulosonate => L-Arabinose + Pyruvate; rate law Michaelis-Menten; recombinant; pH 7.5, 25 °C; kcat 1.1 ± 0.2 s^-1, Km(3-Deoxy-L-manno-octulosonate) 0.0075 ± 0.0012 M, kcat/Km(3-Deoxy-L-manno-octulosonate) 150 M^-1 s^-1
  - 3-Deoxy-L-manno-octulosonate => L-Arabinose + Pyruvate